Organism: Homo sapiens
Source: PhosphoSitePlus regulatory sites

Modified sites with a known effect (3):
- C212 palmitoylation: TEDKGVQcEEEEEEK | function: molecular association, regulation; intracellular localization | note: clustering in neurons | PMID 25025157
- S270 phosphorylation: LSTTPSEsPRAQATS | function: intracellular localization | process: cytoskeletal reorganization | PMID 33796945
- C284 palmitoylation: SRLSTAScPTPKVQS | function: molecular association, regulation; intracellular localization | note: clustering in neurons | PMID 25025157

Protein: GPHN (gephyrin)
Protein type: Adaptor/scaffold; EC 2.10.1.1; EC 2.7.7.75
UniProt: Q9NQX3
